Relations of Homo sapiens CCL27 in Comparative Toxicogenomics Database, through Pathway Commons
This database curates links between chemicals and genes. Its gene-to-gene pairs are inferred by rule, often only because both genes are linked to the same chemical, so the cited papers may not show a direct effect.

CCL27 has its expression controlled by PTGER2 [PMID 16784723]; PTGER3 [PMID 16784723]; TNF.
CCL27 is affected by CGP 52608 [PMID 28238834]; arsenite(3-) [PMID 23974009]; benzo[a]pyrene [PMID 17879257, 27901495]; carteolol [PMID 37120125]; emamectin benzoate [PMID 36269090]; fonofos [PMID 22847954]; isoeugenol [PMID 17936526]; ketoconazole [PMID 16784723]; nickel sulfate [PMID 15679580]; parathion [PMID 22847954]; potassium dichromate [PMID 15679580]; prostaglandin E2 [PMID 16784723]; rotenone [PMID 29955902]; sodium dodecyl sulfate [PMID 15679580]; terbinafine [PMID 16784723]; terbufos [PMID 22847954]; valproic acid [PMID 29154799].
CCL27 is in a complex with RORA.